MNXR120346: reaction in the MetaNetX namespace

Reaction: S-adenosyl-L-homocysteine + Fusarin C = S-adenosyl-L-methionine + carboxy-fusarin C
Mass and charge balanced.
Compounds:
- S-adenosyl-L-homocysteine (MNXM1102167; chebi:57856), C14H20N6O5S, charge 0, SMILES NC1=NC=NC2=C1N=CN2[C@@H]1O[C@H](CSCC[C@H]([NH3+])C(=O)[O-])[C@@H](O)[C@H]1O
- Fusarin C (MNXM737950; chebi:82329), C23H29NO7, charge 0, SMILES C/C=C(\C=C(C)\C=C(C)\C=C\C=C(/C)C(=O)[C@]12O[C@H]1[C@@](O)(CCO)NC2=O)C(=O)OC
- S-adenosyl-L-methionine (MNXM1363767; chebi:59789), C15H23N6O5S, charge 1, SMILES C[S+](CC[C@H]([NH3+])C(=O)[O-])C[C@H]1O[C@@H](N2C=NC3=C2N=CN=C3N)[C@H](O)[C@@H]1O
- carboxy-fusarin C (MNXM148124; metacycM:CPD-18055), C22H26NO7, charge -1, SMILES C/C=C(\C=C(C)\C=C(C)\C=C\C=C(/C)C(=O)[C@]12O[C@H]1[C@@](O)(CCO)NC2=O)C(=O)[O-]
EC numbers: 2.1.1

The same reaction in each source database:
- MetaCyc RXN-16744: S-adenosyl-L-methionine + carboxy-fusarin C => fusarin C + S-adenosyl-L-homocysteine
- ModelSEED rxn48537: S-Adenosyl-L-methionine + carboxy-fusarin C = S-Adenosyl-homocysteine + Fusarin C
